# ssc-miR-19b

Organism: Sus scrofa
Source: miRTarBase
Content: experimentally tested microRNA to target interactions; genes are those of the organism named

Repressed targets with strong evidence (1):
- SIRT5 (sirtuin 5): Luciferase reporter assay, Next Generation Sequencing (NGS), qRT-PCR, Western blot; PMID 27686746
